# CUL2-ZER1 complex

Organism: Homo sapiens
Source: CORUM
Cell line: HEK293 cells
Purification: anti tag coimmunoprecipitation; two hybrid
Reference: PMID 17304241

ZYG11BL has high levels of expression in skeletal muscle and the testes, in which it is expressed in late pachytene spermatocytes and spermatids.

Subunits (2):
- ZER1 (zyg-11 related cell cycle regulator): Protein zer-1 homolog
- CUL2 (cullin 2): Cullin-2

Synonyms: CUL2-ZYG11BL complex
